Inhibition of apoptosis by hepatitis B Virus (HBV) infection
Interference of Apoptosis by Hepatitis B Virus. Shaoli Lin, et al. Viruses. 2017 Aug;9(8):230. PMC5580487, Figure 1

Inhibition of apoptosis by hepatitis B Virus (HBV) infection. Hepatitis B Virus X protein (HBX) and HBV core inhibit p53-mediated apoptosis. HBX activates the phosphatidylinositol-4,5-bisphosphate 3-kinase-protein kinase B (PI3K-Akt) pathway to inhibit apoptosis via the upregulation of PI3K and the induction of Akt phosphorylation. HBX inhibits the intrinsic apoptotic pathway by recruitment of Drp-1 and Parkin to the mitochondria for mitochondrial fission and mitophagy. The activation of Akt also prevents translocation of BAD to the mitochondria, thereby preventing apoptosis. HBX can activate the nuclear factor kappa-light-chain-enhancer of activated B cells (NF-κB) signaling via the degradation of IκB. In the MAPK-JNK pathway, HBV can attenuate the function of the kinase that activates JNK. HBV can downregulate apoptosis by either elevation of anti-apoptotic ncRNAs such as MiR-181a, or decrease of pro-apoptotic ncRNAs, such as MiR-29c. Green arrows next to the white boxes (HBV or HBV proteins) denote the activation of apoptosis. Red bars to the white boxes stand for the inhibition of apoptosis. Drp-1: Dynamin-1-like protein. BAD: BCL-2-associated death promoter. MAPK: MAP kinase. JNK: c-Jun N-terminal kinases. ncRNA: Non-coding RNA. MiR-181a/29c: MicroRNA 181a/29c.

Text mining of the figure suggests these Homo sapiens genes: CD40, TRADD, TRAF2, SRC, FADD, DBH, BAD, PTEN, REL, RELB, JUN, APAF1
